MNXR201497: reaction in the MetaNetX namespace

Reaction: tetradecanoyl-CoA + N-terminal glycyl-L-lysyl-[protein] = N-terminal glycyl-(N(6)-tetradecanoyl)-L-lysyl-[protein] + CoA
Not balanced or not checked.

The same reaction in each source database:
- Rhea 70671: N-terminal glycyl-L-lysyl-[protein] + tetradecanoyl-CoA = N-terminal glycyl-(N(6)-tetradecanoyl)-L-lysyl-[protein] + CoA + H(+)
